ZNF84: pathway-derived functional interactions
Reactome functional interaction network. Organism: Homo sapiens.

ZNF84 is acted on by [expression control] MAX.